Pathway figure: Current Advancements in Antitumor Properties and Mechanisms of Medicinal Components in Edible Mushrooms
Paper: Current Advancements in Antitumor Properties and Mechanisms of Medicinal Components in Edible Mushrooms. Jing Xu, et al. Nutrients. 2022 Jul;14(13):2622. PMC9268676, F1

Caption: Mechanisms in terms of apoptosis and autophagy induction by the active ingredients of edible and medicinal fungi. Reduced fusion of autophagosomes and lysosomes leads to the induction of autophagy by Ganoderma lucidum polysaccharides through MAPK/ERK pathway. Grifola frondosa polysaccharides-incubated breast cancer cells exhibit an increased level of Bax, caspase-3, caspase-8, and a decreased expression of Bcl-2 and Bcl-xL. β-(1→3)-D-glucan with short branches inhibits the growth and induces the apoptosis of HCC cell line H22 by increasing caspase-3/9 levels and decreasing VEGF and CD31 levels.
